Schematic illustration of the TLR4 signaling pathway (a) and inhibition via TAK-242 (b)
Inhibitory effect of saliva on osteoclastogenesis in vitro requires toll-like receptor 4 signaling. Heinz-Dieter Müller, et al. Clin Oral Investig. 2017;21(8):2445-2452. PMC5632348, F6

Schematic illustration of the TLR4 signaling pathway (a) and inhibition via TAK-242 (b). TLR4 signaling depends on MyD88- and TRIF-dependent signaling pathway. TAK-242 blocking the intracellular domain of TLR4. Thereby, TAK-242 interferes with interactions between TLR4 and its adaptor molecules, TIRAP and TRAM []

Text mining of the figure suggests these Homo sapiens genes: TLR4, TIRAP, MYD88, IRF3
